Pathway figure: Therapeutic approaches to colorectal cancer via strategies based on modulation of gut microbiota
Paper: Therapeutic approaches to colorectal cancer via strategies based on modulation of gut microbiota. Maohua Chen, et al. Front Microbiol. 2022;13:945533. PMC9389535, F2
Automatic matches of the figure's words to Homo sapiens gene names (unchecked): TSLP, IFNG, IL18, TNF, CD80, CD4

Caption: Through external intervention measures, such as the use of probiotics, prebiotics, polysaccharides, pectin, polyphenols, plant fibers, bacterial metabolites, drugs, and diet, the richness of intestinal flora is increased, intestinal immunity is regulated, the immune response of the body is enhanced, the secretion of anti-cancer cytokines is increased, and the colorectal mucosa is protected, thereby effectively intervening in CRC. (A) Gut microbiota produce substances such as PGE2, TGF-β, and TSLP to inhibit the maturation of dendritic cells (DCs). Immature DCs give weak co-stimulatory signals and secrete cytokines such as RA and IL-10 to induce CD4T cells to differentiate into Treg cells. (B) Gut microbiota induces the formation of T cells, secretes INF-γ, and activates NK cells. After contacting the intestinal epithelium, it enhances the phagocytic activity of macrophages through the receptor pathway, promotes cytokines such as TNF and IL, stimulates the body’s immune response, and exerts an anti-tumor effect. (C) Intestinal pathogenic bacteria penetrate the intestinal epithelium to activate DCs. The activated DCs express strong costimulatory ligands and induce CD4T cells to differentiate into effective TH1 and TH17 cells.
